# DENND10
Organism: Homo sapiens
Identifier: Q8TCE6
Protein name: DENN domain-containing protein 10

Regulation collected from pathway and interaction resources:
FOXP3 (Forkhead box protein P3) regulates transcription of DENND10 [HTRIdb; PMID 20554955]
Binding partners, no direction known: CCDC93 [HINT, IntAct; PMID 33961781, 35271311, 37172566, 38459129]

Intercellular roles and location: intracellular